Caption: Proposed biosynthetic pathway of Cg-LAM. The addition of the first Araf unit is thought to occur on the cytoplasmic side of the membrane by a GT-A/B glycosyltransferase (). After transportation across the membrane by an unknown ‘flippase’ enzyme, further elaboration of the lipoglycan then occurs through the addition of mannose and arabinose units catalysed by several GT-C glycosyltransferases utilizing DPM and DPA, respectively (; ; ).
Paper: Structural characterization of a partially arabinosylated lipoarabinomannan variant isolated from a Corynebacterium glutamicum ubiA mutant. Raju Venkata Veera Tatituri, et al. Microbiology. 2007 Aug;153(Pt 8):2621-2629. PMC2884958, F6
Pathway figure: Proposed biosynthetic pathway of Cg-LAM
